S-adenosylmethioninamine biosynthesis in Leptospira borgpetersenii serovar Hardjo-bovis (strain L550)

Class: Amine and polyamine biosynthesis

Sub-pathway: S-adenosylmethioninamine from S-adenosyl-L-methionine
Step 1 of 1: S-adenosylmethionine decarboxylase proenzyme, gene speH (LBL_4244), UniProt Q04WJ1, EC 4.1.1.50
  S-adenosyl-L-methionine + H(+) = S-adenosyl 3-(methylsulfanyl)propylamine + CO2 [RHEA:15981]
  Cofactors: pyruvate
  Function: Catalyzes the decarboxylation of S-adenosylmethionine to S-adenosylmethioninamine (dcAdoMet), the propylamine donor required for the synthesis of the polyamines spermine and spermidine from the diamine putrescine.
  Evidence for the pathway: by sequence model
